Hist2h2ac: innate immunity interactions
Curated in InnateDB. Organism: Mus musculus.

- Eed physically associates with Hist2h2ac (physical association). coimmunoprecipitation, stem cell, embryo, PMID 24457600